Pathway figure: Possible applications of the programmed cell death GLuc PCA library
Paper: The programmed cell death GLuc PCA library – a powerful tool for pathway discovery and drug screening. Yuval Gilad, et al. Mol Cell Oncol. 2014 Oct-Dec;1(4):e969644. PMC4905220, F1
Automatic matches of the figure's words to Homo sapiens gene names (unchecked): FLVCR1, GBA1, GBA1LP, GBA3, APP, SUCLA2

Caption: Possible applications of the programmed cell death GLuc PCA library. Functionally related genes or pathway-based libraries can be screened against the library for protein–protein interaction (PPI) mapping. Detected interactions can be further developed as quantitative reporters for specific PPIs or can be used as readouts for drug screening.
